Comparative transcriptome and microbial community sequencing provide insight into yellow-leaf phenotype of Camellia japonica
Comparative transcriptome and microbial community sequencing provide insight into yellow-leaf phenotype of Camellia japonica. Mingyue Fu, et al. BMC Plant Biol. 2021;21:416. PMC8431858, F4

Pathway related to pigment synthesis in the leaves of C. japonica and expression profile of DEGs. A Chl metabolism route and the expression trend of DEGs related to this pathway in different samples. B Expression profiles of DEGs related to the carotenoid biosynthesis pathway in different samples. C Photosynthesis pathway and the expression trend of DEGs related to this pathway in the leaves of H and M. The expression trend of DEGs in different samples indicated by a color change in square, and the color change from blue to yellow suggests an increase in expression level of genes
